Organism: Bacillus subtilis 168
Source: SubtiWiki

Genes in order:
1. bsaA (BSU_21900): unknown
2. ypgQ (BSU_21890): Mn2+-dependent pyrophosphohydrolase
3. ypgR (BSU_21880): unknown

Operon: bsaA to ypgR operon
